MNXR191599: GDP polyribonucleotidyltransferase

Reaction: GDP + a 5'-triphospho-AACA-[mRNA] = a 5'-(5'-triphosphoguanosine)-AACA-[mRNA] + diphosphate
Not balanced or not checked.
Compounds:
- GDP (MNXM1103285; chebi:58189), C10H12N5O11P2, charge -3, SMILES NC1=NC2=C(N=CN2[C@@H]2O[C@H](COP(=O)([O-])OP(=O)([O-])[O-])[C@@H](O)[C@H]2O)C(=O)N1
- a 5'-triphospho-AACA-[mRNA] (MNXM1134938; metacycM:pppAACA-mRNAs), C39H44N18O34P7*, charge -8, SMILES [*]P(=O)([O-])O[C@H]1[C@@H](O)[C@H](N2C=NC3=C(N)N=CN=C32)O[C@@H]1COP(=O)([O-])O[C@H]1[C@@H](O)[C@H](N2C=CC(N)=NC2=O)O[C@@H]1COP(=O)([O-])O[C@H]1[C@@H](O)[C@H](N2C=NC3=C(N)N=CN=C32)O[C@@H]1COP(=O)([O-])O[C@H]1[C@@H](O)[C@H](N2C=NC3=C(N)N=CN=C32)O[C@@H]1COP(=O)([O-])OP(=O)([O-])OP(=O)([O-])[O-]
- a 5'-(5'-triphosphoguanosine)-AACA-[mRNA] (MNXM1134342; metacycM:G5pppAACA-mRNAs), C49H56N23O38P7*, charge -7, SMILES [*]P(=O)([O-])O[C@H]1[C@@H](O)[C@H](N2C=NC3=C(N)N=CN=C32)O[C@@H]1COP(=O)([O-])O[C@H]1[C@@H](O)[C@H](N2C=CC(N)=NC2=O)O[C@@H]1COP(=O)([O-])O[C@H]1[C@@H](O)[C@H](N2C=NC3=C(N)N=CN=C32)O[C@@H]1COP(=O)([O-])O[C@H]1[C@@H](O)[C@H](N2C=NC3=C(N)N=CN=C32)O[C@@H]1COP(=O)([O-])OP(=O)([O-])OP(=O)([O-])OC[C@H]1O[C@@H](N2C=NC3=C2N=C(N)NC3=O)[C@H](O)[C@@H]1O
- diphosphate (MNXM11; chebi:33019), HO7P2, charge -3, SMILES [H]OP(=O)([O-])OP(=O)([O-])[O-]
EC numbers: 2.7.7.88 (GDP polyribonucleotidyltransferase)

The same reaction in each source database:
- MetaCyc RXN-15515: a 5'-triphospho-AACA-[mRNA] + GDP + H+ => a 5'-(5'-triphosphoguanosine)-AACA-[mRNA] + diphosphate
